Curated chemical-gene interactions, Comparative Toxicogenomics Database
Organism: Oryzias melastigma

The compound results in increased expression of mRNA:
- UCP2 (PMID 22613580)

Compound: perfluorooctane sulfonic acid (MeSH C076994)
